2-Dehydro-3-deoxy-L-fuconate (cpd02387) in ModelSEED biochemistry

formula C6H9O5, charge -1, mass 161.0; SMILES C[C@H](O)[C@@H](O)CC(=O)C(=O)[O-]; InChIKey FRIWJYNKZPJVRL-IMJSIDKUSA-M

Synonyms: 2-keto-3-deoxy-L-fuconate; 3,6-dideoxy-L-threo-hex-2-ulosonate; 3-deoxy-2-oxo-L-fuconate; L-2-keto-3-deoxyfuconate; L-KDF

KEGG C03827; MetaCyc DEHYDFUC-CPD; ChEBI 37448

Formed in:
- L-Fuconate => H2O + 2-Dehydro-3-deoxy-L-fuconate (rxn02617, EC 4.2.1.68)
- L-Fuconate => H2O + 2-Dehydro-3-deoxy-L-fuconate (rxn20004, EC 4.2.1.68)
Consumed in:
- NAD + 2-Dehydro-3-deoxy-L-fuconate <=> NADH + H+ + L-2,4-diketo-3-deoxyrhamnonate (rxn40432)